Proposed mechanisms underlying the regulatory control of fibrosis development by the PAI-1/uPA balance in aged-associated muscle dystrophy progression
PAI-1–regulated miR-21 defines a novel age-associated fibrogenic pathway in muscular dystrophy. Esther Ardite, et al. J Cell Biol. 2012 Jan 9;196(1):163-175. PMC3255978, F7

Proposed mechanisms underlying the regulatory control of fibrosis development by the PAI-1/uPA balance in aged-associated muscle dystrophy progression. PAI-1 is the physiological inhibitor of the protease uPA, which, through the generation of active plasmin, processes latent TGF-β into its active form. (left) When PAI-1 levels are high (at early stages of dystrophic disease), there is a controlled activation of uPA and production of active TGF-β, which stimulates collagen and TIMP-1 expression in fibroblasts through Smad2-mediated transcriptional activation, thus resulting in altered ECM metabolism and slow development of fibrosis and muscle dystrophy progression. (right) When PAI-1 levels are low (at advanced stages of dystrophic disease), there is a hyperactivation of uPA, leading to increased production of active TGF-β and Smad2 signaling (yet, additional proteolytic TGF-β–activating pathways in fibrotic muscle cannot be discarded). Most importantly, there is a derepression of fibroblast AKT signaling and abnormal fibroblast proliferation through miR-21 (via TGF-β–dependent miR-21 biogenesis), which inhibits the expression of PTEN phosphatase, an inhibitor of AKT activation. The increase in AKT activity results in enhanced muscle fibroblast proliferation, which in turn causes further fibrosis and worsens muscle dystrophy. Interestingly, high miR-21 expression in dystrophic muscle also leads to Smad7 (an inhibitory Smad) down-regulation, thus providing a TGF-β activity–amplifying loop, resulting in increased fibrosis. Whether other additional mechanisms of miR-21 activation, in addition to TGF-β, are operational in this context awaits further investigation. Overall, our data validate uPA as a disease target in muscular dystrophy (as demonstrated by the efficacy of amiloride and genetic uPA interference) and introduces miR-21 as a novel therapeutic candidate.

Text mining of the figure suggests these Homo sapiens genes: PLG, SMAD7, PTEN, SMAD2
